AMP biosynthesis via salvage pathway in Novosphingobium aromaticivorans (strain ATCC 700278 / DSM 12444 / CCUG 56034 / CIP 105152 / NBRC 16084 / F199)

Class: Purine metabolism

Sub-pathway: AMP from ADP
Step 1 of 1: Adenylate kinase, gene adk (Saro_1270), UniProt Q2G8V9, EC 2.7.4.3
  AMP + ATP = 2 ADP [RHEA:12973]
  Location: Cytoplasm
  Function: Catalyzes the reversible transfer of the terminal phosphate group between ATP and AMP. Plays an important role in cellular energy homeostasis and in adenine nucleotide metabolism.
  Evidence for the pathway: by sequence model

Sub-pathway: AMP from adenine
Step 1 of 1: Adenine phosphoribosyltransferase, gene apt (Saro_0675), UniProt Q2GAK1, EC 2.4.2.7
  AMP + diphosphate = 5-phospho-alpha-D-ribose 1-diphosphate + adenine [RHEA:16609]
  Location: Cytoplasm
  Evidence for the pathway: by sequence model
